EC 4.1.1.96, carboxynorspermidine decarboxylase (SABIO-RK enzyme)
Class: Lyases > Carbon-carbon lyases > carboxy-lyases

Reactions measured:
- Carboxynorspermidine <-> CO2 + Bis(3-aminopropyl)amine
- Carboxyspermidine <-> CO2 + Spermidine